# Duchenne and Becker Muscular Dystrophy
Organism: Homo sapiens
Source: DisGeNet, disease

Members (5):
CCL2, CD4, DMD, POSTN, TGFB1